C2cd4c-mouse-beta cells
Organism: Mus musculus
Type: Gene Ontology causal activity model

Activities:
1. activity of C2cd4c [curator inference: PMID 27349930]
   occurs in: cytosol [PMID 27349930]; type B pancreatic cell [PMID 27349930]
2. activity of C2cd4c [curator inference: PMID 27349930]
   occurs in: pancreatic PP cell [PMID 27349930]; cytosol [PMID 27349930]

Gene products: C2cd4c